Statistical Experimental Design Guided Optimization of a One-Pot Biphasic Multienzyme Total Synthesis of Amorpha-4,11-diene
Statistical Experimental Design Guided Optimization of a One-Pot Biphasic Multienzyme Total Synthesis of Amorpha-4,11-diene. Xixian Chen, et al. PLoS One. 2013;8(11):e79650. PMC3835790, F1

The abbreviations are as follows. Erg12: mevalonate kinase, Erg8: phosphomevalonate kinase, Erg19: diphosphomevalonate decarboxylase, Idi: isopentenyl pyrophosphate isomerase, IspA: farnesyl pyrophosphate synthase, Ads: amorpha-4,11-diene synthase, Pi: phosphate, Ppi: pyrophosphate.
